MNXR167246: reaction in the MetaNetX namespace

Reaction: 2 Fe(II)-[cytochrome b5] (MNXM1090125) + (9Z,12Z,15Z,18Z,21Z)-tetracosapentaenoyl-CoA (MNXM1104016) + O2 (MNXM735438) = 2 Fe(III)-[cytochrome b5] (MNXM1090126) + (6Z,9Z,12Z,15Z,18Z,21Z)-tetracosahexaenoyl-CoA (MNXM1104667) + 2 H2O (WATER)
Not balanced or not checked.

The same reaction in each source database:
- Rhea 36999: (9Z,12Z,15Z,18Z,21Z)-tetracosapentaenoyl-CoA + 2 Fe(II)-[cytochrome b5] + O2 + 2 H(+) = (6Z,9Z,12Z,15Z,18Z,21Z)-tetracosahexaenoyl-CoA + 2 Fe(III)-[cytochrome b5] + 2 H2O
